# Glycine regulon

Organism: Mannheimia succiniciproducens MBEL55E
Source: RegPrecise 3
Regulator type: RNA regulatory element
Size: 1 genes in 1 operons
Method: comparative genomics reconstruction; positions are relative to the first gene's start codon

Regulated operons:
Operon glyP
  Element: GATGAAGGTAGCTGG... at -311 (score 31.2); TGGACGAACCCTTGG... at -224 (score 62.2)
  glyP (MS0353): Sodium/glycine symporter GlyP

Biological process: Glycine metabolism
Effector: Glycine
Regulator family: RF00504
Regulog: Glycine - Pasteurellales
